Olfr733 (MGI:MGI:3030567)
Organism: Mus musculus
Type: Gene Ontology causal activity model

Annotated activities:
- Or4n4b acts causally upstream of or within G protein-coupled receptor signaling pathway [sequence alignment: PMID 14611657]
- Or4n4b acts causally upstream of or within sensory perception of smell [sequence alignment: PMID 14611657]
- Or4n4b has olfactory receptor activity [sequence alignment: PMID 14611657]
Other statements:
- Or4n4b (located in membrane) [sequence alignment: PMID 14611657]